Putative L-glutamine:scyllo-inosose aminotransferase (stsC, UniProt B1W368)

Organism: not recorded

Reactions catalysed
L-Glutamine + scyllo-Inosose <=> 2-Oxoglutaramate + scyllo-Inosamine